Demethyl-desacetyl-rifamycin S (cpd10422) in ModelSEED biochemistry

formula C34H41NO11, charge 0, mass 639.0; SMILES C/C1=C/C=C/[C@H](C)[C@H](O)[C@@H](C)[C@@H](O)[C@@H](C)[C@H](O)[C@H](C)[C@@H](O)/C=C/O[C@@]2(C)Oc3c(C)c(O)c4c(c3C2=O)C(=O)C=C(NC1=O)C4=O; InChIKey VCKBLTRSSYIXLX-KATQMFCOSA-N

Synonyms: 25-O-deacetyl-27-O-demethylrifamycin S; 27-O-demethyl-25-O-deacetyl-rifamycin S; 27-O-demethyl-25-O-desacetyl-rifamycin S

KEGG C14724; MetaCyc CPD-10239

Formed in:
- H+ + Rifamycin W-hemiacetal <=> Demethyl-desacetyl-rifamycin S (rxn04801)
- Demethyl-desacetyl-rifamycin SV => H+ + Demethyl-desacetyl-rifamycin S (rxn04803)
- O2 + 2 H+ + 2 Reduced-ferredoxins + Rif5 intermediate 3 <=> 3 H2O + CO2 + Demethyl-desacetyl-rifamycin S + 2 Oxidized-ferredoxins (rxn58196)
- 5 O2 + 11 H+ + 34alpha-deoxy-rifamycin W + 10 Reduced-ferredoxins <=> 7 H2O + CO2 + Demethyl-desacetyl-rifamycin S + 10 Oxidized-ferredoxins (rxn58818)
Consumed in:
- Demethyl-desacetyl-rifamycin S => Rifamycin Z (rxn04802)
- Demethyl-desacetyl-rifamycin S + Donor-H2 <=> H+ + Demethyl-desacetyl-rifamycin SV + Acceptor (rxn47690)